References for The Synthetic DNA/alpha-Hemolysin Pore (DNA-HL) Family (TC 1.D.132)
============================================================

Henning-Knechtel, A., J. Knechtel, and M. Magzoub. (2017). DNA-assisted oligomerization of pore-forming toxin monomers into precisely-controlled protein channels. Nucleic Acids Res 45: 12057-12068.
Punia, B. and S. Chaudhury. (2024). Macromolecular Crowding Facilitates ssDNA Capture within Biological Nanopores: Role of Size Variation and Solution Heterogeneity. J Phys Chem B 128: 1876-1883.